Organism: Mus musculus

Ligands in cell-cell communication lists:
- Tg (Thyroglobulin): listed by LIANA mouse consensus

Receptor: Tpo
Protein name: Thyroid peroxidase